# KEGG_RNA_POLYMERASE

Organism: Arabidopsis thaliana
Source: PlantGSEA

RNA polymerase

NA

Genes (25):
NRPB6B, NRPB6A, NRPB8B, NRPB11, NRPC1, NRPB4, NRPB9A, NRPB3, NRPB5, RPC14, AT1G61700, NRPB8A, NRPD7, NRPA2, NRPE7, NRPB1, NRPD2B, NRPE5, NRPB7, NRPC2, NRPB10, AT1G01210, NRPB2, NRPB12, NRPA1

Authors: Liming Lai and Xijin Ge
Collection: KEGG
